A human disease entry

## Genes
  FGA (fibrinogen alpha chain)
  FGB (fibrinogen beta chain)
  FGG (fibrinogen gamma chain)

## Pathways
  Complement and coagulation cascades (hsa04610)
  IGSF CAM signaling (hsa04517)
  Integrin signaling (hsa04518)

## Networks
  Coagulation cascade (nt06514)
  IgSF CAM signaling (nt06546)
  Integrin signaling (nt06548)

The disease described above: Congenital fibrinogen deficiency
KEGG disease H00222
Category: Hematologic disease

Congenital fibrinogen defects caused by mutation of any of fibrinogen genes (FGA, FGB, and FGG) include both quantitative defects (type I deficiencies or afibrinogenemia) and qualitative defects (type II deficiencies or dysfibrinogenemia). Fibrinogen deficiency and dysfunction are associated with bleeding or thrombosis.

## Parent group
  Inherited thrombophilia

## Subgroups
  Afibrinogenemia
  Dysfibrinogenemia

## Classification
  Human diseases in ICD-11 classification > 03 Diseases of the blood or blood-forming organs > Coagulation defects, purpura or other haemorrhagic or related conditions > Coagulation defects > Congenital or constitutional haemorrhagic condition > 3B14  Other inherited coagulation factor deficiency with bleeding tendency
  Pathway-based classification of diseases > Cellular processes > nt06546  IgSF CAM signaling
  Pathway-based classification of diseases > Cellular processes > nt06548  Integrin signaling
  Pathway-based classification of diseases > Immune system > nt06514  Coagulation cascade

## Cross-references
  ICD-11: 3B14.0
  MeSH: D000347 C562727
  OMIM: 202400 616004

## References
  Hill M and Dolan G. Diagnosis, clinical features and molecular assessment of the dysfibrinogenaemias. Haemophilia 14:889-97 (2008) doi:10.1111/j.1365-2516.2008.01795.x
  Asselta R et al. The molecular basis of quantitative fibrinogen disorders. J Thromb Haemost 4:2115-29 (2006) doi:10.1111/j.1538-7836.2006.02094.x
  Neerman-Arbez M. Molecular basis of fibrinogen deficiency. Pathophysiol Haemost Thromb 35:187-98 (2006) doi:10.1159/000093566
